Ppm1g (MGI:MGI:106065)
Organism: Mus musculus
Type: Gene Ontology causal activity model

Annotated activities:
- Ppm1g acts causally upstream of or within regulation of cell cycle [direct assay: PMID 9271424]
- Ppm1g acts causally upstream of or within protein dephosphorylation [direct assay: PMID 9271424]
- Ppm1g has phosphoprotein phosphatase activity [direct assay: PMID 9271424]
- Ppm1g has protein binding; input Rabl2; occurs in testis [physical interaction: PMID 23055941]
Other statements:
- Ppm1g (located in nucleus) [direct assay: PMID 9271424]